Pathway figure: Graphical Abstract Under hypoxic conditions, JUN enhances the transcription of EGLN3, which subsequently binds to HUR to positively regulate the stability of EGFR mRNA
Paper: Mechanistic insights into the role of EGLN3 in pulmonary vascular remodeling and endothelial dysfunction. Xiaodong Deng, et al. Respir Res. 2025 Feb 21;26(NA). PMC11844033, F8
Automatic matches of the figure's words to Homo sapiens gene names (unchecked): EGLN3, EGFR, JUN

Caption: Graphical Abstract Under hypoxic conditions, JUN enhances the transcription of EGLN3, which subsequently binds to HUR to positively regulate the stability of EGFR mRNA. This interaction activates the PI3K/AKT and MEK/ERK signaling pathways, ultimately promoting the proliferation and migration of endothelial cells
